Enzyme: PKN3 (protein kinase N3)
Organism: Homo sapiens
Source: iPTMnet

Substrates (phosphorylation sites) (2):
- CLIP1 (CAP-Gly domain containing linker protein 1): S312 (neXtProt); PMID 21749319
- PKN3 (protein kinase N3): S544 (HPRD); T550 (HPRD); PMID 17192257, 18669648, 18691976, 19651622
